MNXR183711: reaction in the MetaNetX namespace

Reaction: Acyl-Phosphates (MNXM491065) + sn-glycerol 3-phosphate (MNXM66) = phosphate (MNXM9)
Not balanced or not checked.
Compounds:
- Acyl-Phosphates (MNXM491065; seedM:cpd22306), CO5P*, charge -2, SMILES [*]C(=O)OP(=O)([O-])[O-]
- sn-glycerol 3-phosphate (MNXM66; chebi:57597), C3H7O6P, charge -2, SMILES O=P([O-])([O-])OC[C@H](O)CO
- phosphate (MNXM9; chebi:43474), HO4P, charge -2, SMILES [H]OP(=O)([O-])[O-]
EC numbers: 2.3.1.cr

The same reaction in each source database:
- ModelSEED rxn40861: Glycerol-3-phosphate + Acyl-Phosphates = Phosphate
